Pathway figure: Tolerogenic properties of plasmacytoid dendritic cells (pDCs)
Paper: Plasmacytoid dendritic cells: development, functions, and role in atherosclerotic inflammation. Dimitry A. Chistiakov, et al. Front Physiol. 2014;5:279. PMC4110479, Figure 3
Candidate Homo sapiens genes, from OCR of the figure and alias matching: CD40, ICOS, TLR7, TLR9, TSLP, CCL22, AHR, STAT3, FOXP3, SRC, JAK1, GZMB, CD80, CD86, CD28, CD4

Caption: Tolerogenic properties of plasmacytoid dendritic cells (pDCs). pDCs utilize several molecular mechanisms to induce tolerogenic properties. When phosphorylated, indoleamine-pyrrole 2,3-dioxygenase (IDO), an enzyme catabolizing L-tryptophan to N-formylkynurenine acquires potent immunomodulatory properties. IDO promotes differentiation of naïve T cells to inducible CD4+ and CD8+regulatory T cells (Tregs) through cytotoxic T-lymphocyte antigen 4 (CTLA4)/CD80 pathway. In pDCs, IDO expression could be induced by multiple mechanisms including interferon (IFN)-γ-, IFN-α-, and transforming growth factor (TNF)-β-dependent pathways. Transcription factors Foxo and FoxP3 also stimulate IDO production. Kynurenine, a product of the IDO-catalyzed reaction can up-regulate IDO via a positive autocrine feedback mediated by the aryl-hydrocarbon receptor (AhR). IDO can up-regulate expression of the immunosuppressive molecule PD-L1 (programmed death-ligand 1) on the surface of pDCs. PD-L1 interaction with the PD-1 molecule decreases proliferation of the target T cell. Stimulation of the Toll-like receptor (TLR)-9 with CpG oligonucleotides leads to the activation of PD-L1 and induces expression thymic stromal lymphopoietin (TSLP) receptor on the surface of pDCs. The TSLPR is essential to mediate stimulatory effects of TSLP produced by Hassall's corpuscles on pDC-mediated differentiation, maturation, and expansion of immature thymocytes to CD4+CD25+FoxP3+ Tregs and promoting central tolerance. TSLP-activated pDCs produce chemokines CCl17 and CCL21 essential for attraction of thymocytes to the thymic medulla. TSLP-induced pDCs drive maturation of Tregs that produce more IL-10 and less TGF-β. On the surface, pDCs express unstable antigen-Major Histocompatibility Complex (MHC) class II due to up-regulated membrane-associated MHC II ubiquitin E3 ligase MARCH-I that promotes rapid turnover and degradation of antigen-presenting complexes and supports maturation of Tregs. Finally, IL-3 could activate expression of granzyme B in pDCs, and its release suppresses proliferation of effector T cells.
